Stc2 (MGI:MGI:1316731)
Organism: Mus musculus
Type: Gene Ontology causal activity model

Annotated activities:
- Stc2 acts causally upstream of or within response to oxidative stress [mutant phenotype: PMID 21746875]
- Stc2 acts causally upstream of or within regulation of sodium-dependent phosphate transport [sequence orthology: GO_REF:0000008]
- Stc2 acts causally upstream of or within calcium ion homeostasis [genetic interaction: PMID 22285620]
- Stc2 acts causally upstream of or within response to endoplasmic reticulum stress (occurs in fibroblast) [mutant phenotype: PMID 21746875]
- Stc2 acts causally upstream of or within intracellular calcium ion homeostasis (occurs in fibroblast) [mutant phenotype: PMID 21746875]
- Stc2 acts causally upstream of or within negative regulation of multicellular organism growth [mutant phenotype: PMID 18258678]
- Stc2 acts causally upstream of or within endoplasmic reticulum unfolded protein response [mutant phenotype: PMID 15485913]
- Stc2 acts causally upstream of or within regulation of store-operated calcium entry [mutant phenotype: PMID 21746875]
- Stc2 acts causally upstream of or within intracellular calcium ion homeostasis [sequence orthology: GO_REF:0000008]
- Stc2 has protein binding; input Stim1 [physical interaction: PMID 21746875]
Other statements:
- Stc2 (located in Golgi apparatus) [direct assay: PMID 15485913]
- Stc2 (located in endoplasmic reticulum) [direct assay: PMID 15485913]
- Stc2 (located in extracellular region) [sequence orthology: GO_REF:0000008]